A compound

[Properties]
Formula: C14H12O3
Exact mass: 228.0786
Mol weight: 228.24

[Classification]
Phytochemical compounds > Phenylpropanoids > Coumarins > Coumarins

This compound is Seselin.
KEGG compound C09312

[Cross-references]
CAS: 523-59-1
PubChem: 11503
ChEBI: 69040
KNApSAcK: C00000300
NIKKAJI: J11.874E
